Hygrine (cpd03689) in ModelSEED biochemistry

formula C8H16NO, charge 1, mass 141.0; SMILES CC(=O)C[C@H]1CCC[NH+]1C; InChIKey ADKXZIOQKHHDNQ-MRVPVSSYSA-O

Synonyms: (+)-Hygrine

KEGG C06179; MetaCyc CPD-7995

Formed in:
- H+ + 4-(1-methyl-2-pyrrolidinyl)-3-oxobutanoate => CO2 + Hygrine (rxn60296)
Consumed in:
- Hygrine => 1-Methylpyrrolinium (rxn04563)
- Hygrine <=> 2 H+ + Tropinone (rxn04564)
- Hygrine => CO2 + 1-Methylpyrrolinium (rxn11675)
- Hygrine <=> UNKNOWN (rxn24721)